HLA-DMB: innate immunity interactions
Curated in InnateDB. Organism: Homo sapiens.

Complex of 4 interactors (physical association). surface plasmon resonance, PMID 21131964